Candidate Homo sapiens genes, from OCR of the figure and alias matching: TLR9, TLR4, TLR6, TNF, TLR1, TLR5, TLR8, TLR7, TLR10, IFNG, TLR2, TLR3

Caption: Activated macrophages secrete TNFα (and possibly additional cytokines) which synergize with IFNγ in fibroblasts to block virus growth by a mechanism that is dependent on caspase signaling. M36 blocks the caspase-dependent signaling pathway and thus prevents apoptosis and rescues the virus growth.
Paper: Block of Death-Receptor Apoptosis Protects Mouse Cytomegalovirus from Macrophages and Is a Determinant of Virulence in Immunodeficient Hosts. Linda Ebermann, et al. PLoS Pathog. 2012 Dec;8(12):e1003062. PMC3521658, F8
Pathway figure: Block of Death-Receptor Apoptosis Protects Mouse Cytomegalovirus from Macrophages and Is a Determinant of Virulence in Immunodeficient Hosts
